Methylated-MtsB-Proteins (cpd27514) in ModelSEED biochemistry

formula C55H83R2CoN14O9, charge 0; SMILES *[NH2+][C@@H](Cc1c[nH]c[n+]1[Co-3]123([CH3])<-[N]4=C5C(C)=C6[N]1[C@H]([C@H](CC(N)=O)[C@@]6(C)CCC(=O)NC[C@@H](C)O)[C@]1(C)[N+]2=C(C(C)=C2[N]->3=C(C=C4C(C)(C)[C@@H]5CCC(N)=O)[C@@H](CCC(N)=O)[C@]2(C)CC(N)=O)[C@@H](CCC(N)=O)[C@]1(C)CC(N)=O)C(*)=O

Synonyms: a [methyl-Co(III) methanethiol-specific corrinoid protein]; a mMtsB protein; a methylated [methanethiol-specific corrinoid protein]

MetaCyc Methylated-MtsB-Proteins

Formed in:
- H+ + Methyl sulfide + MtsB-Proteins <=> MTTL + Methylated-MtsB-Proteins (rxn24637, EC 2.1.1.251)
- MTTL + MtsB-Proteins <=> H2S + Methylated-MtsB-Proteins (rxn24639, EC 2.1.1.251)
- H+ + 3-Methylthiopropionate + MtsB-Proteins <=> 3-mercaptopropanoic acid + Methylated-MtsB-Proteins (rxn24640, EC 2.1.1.251)
Consumed in:
- CoM + Methylated-MtsB-Proteins <=> H+ + Methyl CoM + MtsB-Proteins (rxn24638, EC 2.1.1.251)
- CoM + Methylated-MtsB-Proteins <=> H+ + MtsB-Proteins (rxn40598, EC 2.1.1.251)